Pathway figure: PTEN functions in T-cell development, activation and differentiation
Paper: The functions of tumor suppressor PTEN in innate and adaptive immunity. Lang Chen, et al. Cell Mol Immunol. 2017 Jul;14(7):581-589. PMC5520418, Figure 2
Candidate Homo sapiens genes, from OCR of the figure and alias matching: PTEN, CD4, APC

Caption: PTEN functions in T-cell development, activation and differentiation. (a) Deletion of PTEN in thymocytes affects V-DJ feedback inhibition during β-selection; (b) PTEN affects T-cell differentiation. PTEN knock-out in early stages will lead to peripheral lymphomas and autoimmunity; (c) PTEN knockout damages the helper function of CD4+T cells; (d) In PTEN-deleted T cells, TCR stimulation alone, without CD28 co-stimulation, is sufficient to induce the hyperactivation of the PI3K pathway and to enhance IL-2 production; (e) Upregulation of PTEN expression provides an inhibition signal to reduce IL-2R signaling pathway activation after IL-2 binding; (f) Deletion of PTEN inhibits the development and the survival of memory CD8+ T cells.
